Category: Cholangiocytes
Organism: Homo sapiens
Source: PanglaoDB, cell type

Members (44):
1. AGR2, ALB, ALPL, AQP1, AQP4, CCKBR, CD24, CFTR, CLDN4, CXCL1, CXCL6, DEFB1, ELF3, EPCAM, FXYD2, GGT1, GGT6, GGT7, GPBAR1, HNF1B, ITGB4, JAG1, KCNN2, KRT19, KRT7, LCN2, LGALS2, LGALS4, MMP7, MUC17, MUC3A, MUC5B, ONECUT2, PIGR, SCGB3A1, SCTR, SLC4A2, SOX9, SPP1, SSTR2, TACSTD2, TFF1, TFF2, TFF3